Organism: Arabidopsis thaliana
Source: ATRM (Arabidopsis Transcriptional Regulatory Map)

Activated targets (2):
- MUM4 (AT1G53500), NAD-dependent epimerase/dehydratase family protein: PMID 14701918, 19401413, 19458117
- TRY (AT5G53200), Homeodomain-like superfamily protein: PMID 19014692

Repressed targets (3):
- EXPA7 (AT1G12560), expansin A7: PMID 12468740
- PLDP1 (AT3G16785), phospholipase D P1: PMID 16219918, 16384909
- WER (AT5G14750), myb domain protein 66: PMID 12756173

Regulon: GL2 regulon
Regulator gene: AT1G79840, HD-ZIP IV family of homeobox-leucine zipper protein with lipid-binding START domain-containing protein
